Subunit: NOS1
Organism: Homo sapiens

Complexes listed under this subunit:
1. NOS1 x4 [PDB; PDB:8ufq, PDB:4d1n, PDB:5uo5, PDB:9c1y, PDB:9cw0, PDB:6auz, PDB:5vv0, PDB:9cw1]